Curated chemical-gene interactions, Comparative Toxicogenomics Database
Organism: Oryctolagus cuniculus

Interactions in context:
- DHRS11 protein results in increased reduction of the compound (PMID 30926317)

Compound: 4-carboxybenzaladehyde (MeSH C033525)
